Ethacrynic Acid
Locusta migratoria, Comparative Toxicogenomics Database, MeSH D004976

Ethacrynic Acid results in decreased activity of protein:
- GFZF, GSTD1, GSTS5, GSTT1 (PMID 23505503)
